Protoporphyrin-IX biosynthesis in Shewanella denitrificans (strain OS217 / ATCC BAA-1090 / DSM 15013)

Class: Porphyrin-containing compound metabolism

Sub-pathway: 5-aminolevulinate from L-glutamyl-tRNA(Glu)
Step 1 of 2: Glutamyl-tRNA reductase, gene hemA (Sden_0919), UniProt Q12QR9, EC 1.2.1.70
  (S)-4-amino-5-oxopentanoate + tRNA(Glu) + NADP(+) = L-glutamyl-tRNA(Glu) + NADPH + H(+) [RHEA:12344]
  Function: Catalyzes the NADPH-dependent reduction of glutamyl-tRNA(Glu) to glutamate 1-semialdehyde (GSA).
  Evidence for the pathway: by sequence model
Step 2 of 2: Glutamate-1-semialdehyde 2,1-aminomutase, gene hemL (Sden_2819), UniProt Q12KC8, EC 5.4.3.8
  (S)-4-amino-5-oxopentanoate = 5-aminolevulinate [RHEA:14265]
  Cofactors: pyridoxal 5'-phosphate
  Location: Cytoplasm
  Evidence for the pathway: by sequence model

Sub-pathway: coproporphyrinogen-III from 5-aminolevulinate
Step 4 of 4: Uroporphyrinogen decarboxylase, gene hemE (Sden_0468), UniProt Q12S16, EC 4.1.1.37
  uroporphyrinogen III + 4 H(+) = coproporphyrinogen III + 4 CO2 [RHEA:19865]
  Location: Cytoplasm
  Function: Catalyzes the decarboxylation of four acetate groups of uroporphyrinogen-III to yield coproporphyrinogen-III.
  Evidence for the pathway: by sequence model

Sub-pathway: protoporphyrinogen-IX from coproporphyrinogen-III (O2 route)
Step 1 of 1: Oxygen-dependent coproporphyrinogen-III oxidase, gene hemF (Sden_0030), UniProt Q12T99, EC 1.3.3.3
  coproporphyrinogen III + O2 + 2 H(+) = protoporphyrinogen IX + 2 CO2 + 2 H2O [RHEA:18257]
  Cofactors: a divalent metal cation
  Location: Cytoplasm
  Function: Involved in the heme biosynthesis. Catalyzes the aerobic oxidative decarboxylation of propionate groups of rings A and B of coproporphyrinogen-III to yield the vinyl groups in protoporphyrinogen-IX.
  Evidence for the pathway: by sequence model
